EC 1.14.11.6: thymine dioxygenase

Other names: 5-hydroxymethyluracil oxygenase; thymine 7-hydroxylase
Class: Oxidoreductases (EC 1.-.-.-) > Acting on paired donors, with incorporation or reduction of molecular oxygen. The oxygen incorporated need not be derived from O2 (EC 1.14.-.-) > With 2-oxoglutarate as one donor, and incorporation of one atom each of oxygen into both donors (EC 1.14.11.-)
Reaction catalysed:
- thymine + 3 2-oxoglutarate + 3 O2 = uracil 5-carboxylate + 3 succinate + 3 CO2 + H2O + H(+)
Rhea reactions: thymine + 2-oxoglutarate + O2 = 5-hydroxymethyluracil + succinate + CO2 (RHEA:10316); 5-hydroxymethyluracil + 2-oxoglutarate + O2 = 5-formyluracil + succinate + CO2 + H2O (RHEA:86943); 5-formyluracil + 2-oxoglutarate + O2 = uracil 5-carboxylate + succinate + CO2 + H(+) (RHEA:86947); thymine + 3 2-oxoglutarate + 3 O2 = uracil 5-carboxylate + 3 succinate + 3 CO2 + H2O + H(+) (RHEA:87019)
Comments:
- Requires Fe(2+) and ascorbate.
- The enzyme, found in fungi, catalyzes the oxidation of thymine to uracil 5-carboxylate as part of a thymidine salvage pathway.
- Formerly EC 1.14.11.5.
Cofactors recorded on its proteins: Fe(2+) (17)

Swiss-Prot proteins (17 in 10 organisms):
- Crithidia fasciculata: JBP1 (Q9U6M2)
- Leishmania braziliensis: JBP1 (A4H5X5), JBP2 (A4H7G5)
- Leishmania infantum: JBP1 (A4HU70), JBP2 (A4HVU6)
- Leishmania major: JBP1 (Q4QHM7), JBP2 (Q4QFY1)
- Leishmania tarentolae (Sauroleishmania tarentolae): JBP1 (Q9U6M1), JBP2 (B6EU02)
- Neurospora crassa (strain ATCC 24698 / 74-OR23-1A / CBS 708.71 / DSM 1257 / FGSC 987): NCU06416 (Q7RYZ9)
- Rhodotorula glutinis (Yeast): Q66Q78
- Trypanosoma brucei brucei: JBP1 (P86937)
- Trypanosoma brucei brucei (strain 927/4 GUTat10.1): JBP1 (P86938), JBP2 (Q57X81)
- Trypanosoma cruzi (strain CL Brener): JBP1A (Q4DBW3), JBP1B (Q4DLX9), JBP2 (Q4DCH3)
